Signed pathway graph from BioCarta. Organism: Homo sapiens.

- PDGF/PDGF R is a complex of PDGFRA, PDGFA
- PDGF/PDGF R activates or gives rise to (+) PI3K
- CDC42 activates or gives rise to (+) WASL; PAK1
- PAK1 activates or gives rise to (+) RHOA
- RHOA promotes (+) negative regulation of actin polymerization and/or depolymerization (process)
- negative regulation of actin polymerization and/or depolymerization promotes (+) cell migration (process)
- WASL activates or gives rise to (+) ARP2/3
- ARP2/3 promotes (+) filopodium formation (process)
- filopodium formation promotes (+) cell migration (process)
- PI3K activates or gives rise to (+) RAC1; PIK3R1
- PIK3R1 activates or gives rise to (+) PIK3R1; PI3K; CDC42

Genes (8): CDC42, PAK1, PDGFA, PDGFRA, PIK3R1, RAC1, RHOA, WASL

Pathway: role of pi3k subunit p85 in regulation of actin organization and cell migration